6-N,N-diethyl-beta,gamma-dibromomethylene-D-ATP
Rattus norvegicus, Comparative Toxicogenomics Database, MeSH C092431

Interactions in context:
- 6-N,N-diethyl-beta,gamma-dibromomethylene-D-ATP inhibits the reaction [[Warfarin co-treated with Phosphates] results in decreased phosphorylation of AKT1 protein] (PMID 22659116)

Effects on cell and tissue processes:
- 6-N,N-diethyl-beta,gamma-dibromomethylene-D-ATP inhibits the reaction [Warfarin results in increased apoptotic process], in Aortic Valve (PMID 22659116)
